Enzyme: ABC-type tyrosine transporter
EC 7.4.2.13
Class: Translocases > Catalysing the translocation of amino acids and peptides > Linked to the hydrolysis of a nucleoside triphosphate
Systematic name: ATP phosphohydrolase (ABC-type, L-tyrosine-importing)

Reaction:
- ATP + H2O + L-tyrosinyl-[tyrosine-binding protein][side 1] = ADP + phosphate + L-tyrosine[side 2] + [tyrosine-binding protein][side 1]

Substrates:
- ATP; H2O; L-tyrosinyl-[tyrosine-binding protein][side 1]

Products:
- ADP; phosphate; L-tyrosine[side 2]; [tyrosine-binding protein][side 1]

Comment:
- An ATP-binding cassette (ABC) type transporter, characterized by the presence of two similar ATP-binding domains/proteins and two integral membrane domains/proteins. The enzyme, found in Clostridioides, interacts with an extracytoplasmic substrate binding lipoprotein and mediates the import of L-tyrosine. L-phenylalanine is also tranported however with lower efficiency.

History:
- EC 7.4.2.13 created 2019

References:
- Steglich M et al. Convergent Loss of ABC Transporter Genes From Clostridioides difficile Genomes Is Associated With Impaired Tyrosine Uptake and p-Cresol Production. Front Microbiol 9:901 (2018) PMID:29867812
